Uba5 (MGI:MGI:1913913)
Organism: Mus musculus
Type: Gene Ontology causal activity model

Annotated activities:
- Uba5 has UFM1 activating enzyme activity; input Ufm1 [PMID 20018847]
- Uba5 acts causally upstream of or within protein ufmylation [PMID 23152784]
- Uba5 acts causally upstream of or within response to endoplasmic reticulum stress [PMID 23152784]